Protein complexes predicted from mass spectrometry experiments, hu.MAP 3.0, confidence level 5 of 6 (1 is the highest)
Organism: Homo sapiens
Each line gives the genes, then the name.

PLSCR1, NCAM1, DAZAP2, KCNA10, CLCC1, REEP1, SIGLEC9, LHFPL6 -> Complex 10432.1
PDE6D, LMNA, LMNB1, LMNB2, INPP5E -> Complex 10433.1
CPLX3, NUDT16, COL20A1 -> Complex 10434.1
ERI3, ARHGAP22, AGAP3 -> Complex 10435.1
RNF31, RBCK1, SHARPIN, SHFL -> Complex 10436.1
ST8SIA3, RTL9, UGT1A7, UGT1A8, SUSD2 -> Complex 10437.1
ZNF197, ZNF213, ZNF263, ZSCAN9, ZNF500, ZNF202, ZSCAN22, ZNF24, ZKSCAN1, ZSCAN20, MZF1, ZNF165, SCAND1, ZNF174, ZKSCAN8, ZSCAN23, ZKSCAN2, SCAND3, ZSCAN30, ZSCAN29, ZNF444, ZSCAN1, ZNF397, ZSCAN18, ZNF483, ZKSCAN4, ZNF496, PGBD1, ZNF396, ZKSCAN3, ZSCAN16, ZNF446, ZSCAN32, ZNF215, ZNF232, ZKSCAN5, ZSCAN21 -> Complex 10438.1
TGFB1I1, PCDHGA12, PCDHB14, PCDHGB7, PCDHGB6, PCDHGB2, PCDHGA9, PCDHGA8, PCDHGA7, PCDHGA6, PCDHGA5, PCDHGA4, PCDHGA3, PCDHGA10, PCDHA9, PCDHA11 -> Complex 10439.1
GIGYF1, PRRC2A, G3BP1, GIGYF2 -> Complex 10440.1
ASPDH, TRIM65, TANGO6 -> Complex 10441.1
DEAF1, PTK2, CEP55, BSPRY -> Complex 10442.1
Q96L11, KLHL11, GASK1A, ACSL6 -> Complex 10443.1
AZU1, CEACAM6, CFAP58, ELOA2, LRRC17 -> Complex 10444.1
ZNF16, EIF6, ZNF800, ZFP62, ZNF48, ZNF184, GZF1, PPAN -> Complex 10445.1
COQ9, OAT, GPT, THEM5, GPT2 -> Complex 10446.1
PNMA6A, RARG, ZCCHC12, PNMA8A, PNMA1, MOAP1 -> Complex 10447.1
KIR3DL2, PDLIM4, FAM114A2 -> Complex 10448.1
SIVA1, GMNN, CCNB2, CCNE2, CDK1, FGR, TRIM49, CDK4, PCNA, CCNB1, CCNA2, CCNO, CCND1, CCNE1, CDK2, RBL1, CCND2, CCND3, CKS2, CDKN1A, CDKN2B, CDKN2C, CDKN1B, CDKN1C, CDKN2D, CKS1B, CCNA1, CDK3, CDK6, CDK5, RBL2, EP300, SKP2, CCNI, CDK5R1, E2F5, E2F4, MIDEAS, CDKN2A, CCNB3, CREBBP, PKMYT1, SCAPER, CDT1 -> Complex 10449.1
NPTX2, UBASH3B, RCHY1 -> Complex 10450.1
MFN2, MFN1, MARCHF5, OR12D3 -> Complex 10451.1
ARHGEF37, FCHSD2, DNMBP, SNX33, BIN3 -> Complex 10452.1
CDC34, UBE2R2, TCEANC2, WDR70 -> Complex 10453.1
TBC1D9B, PRMT9, PNKD -> Complex 10454.1
C11orf58, ACOX3, G6PD, TMEM69, FAM133A, ADISSP, EGLN3, LANCL2, IMPACT, DNPEP -> Complex 10455.1
ADCY3, ICOSLG, CLCN3, CLCN5, MGST2, LTAP1, CYP26B1 -> Complex 10456.1
FABP7, ANXA9, PMEL, CAPN12, ENGASE, CLMN, EFHD1, SLC40A1, PEMT -> Complex 10457.1
NUDT19, PRORP, GLS, PCCA, PCCB, ACAA2, MTIF2, UQCRFS1, ATPAF1, ACSM5, TATDN1, PNPT1, ELAC2, MTG2, MRM2, PUS1 -> Complex 10458.1
P01562, IFNA2, IFNA7, IFNA21, IFNA5, IFNA14, IFNA17, IFNA6, IFNA4, IFNA16, ISG15, TRIM21, UBA7, IFI44L, UBR3, IFI44 -> Complex 10459.1
STIM1, PLS1, STING1, METTL6 -> Complex 10460.1
IBA57, CLEC4G, ISCA2, RAB37, TEPSIN -> Complex 10461.1
WDR46, TRIM71, THAP2 -> Complex 10462.1
TREML2, CAMK1D, CAMK1G -> Complex 10463.1
PITPNM1, ZFPL1, OSBP, KLRD1, PITPNM3, OSBPL6, OSBPL2, OSBPL3, VAPA, RNF14 -> Complex 10464.1
SLC25A14, NEK4, SLC25A30, GPD1L, GLMP -> Complex 10465.1
UBE2H, SGPP2, CARHSP1 -> Complex 10466.1
OPRM1, MZT2B, ZWILCH -> Complex 10467.1
LTA, AHCY, MSX2, HERC4, ANKRD40, C1orf94, C1orf50 -> Complex 10468.1
C1orf226, NOS1AP, SCRIB, NKAPL, NKAP, MYEF2 -> Complex 10469.1
MGST1, TMEM255B, PDCD1LG2, ADAM19 -> Complex 10470.1
USP19, IRF3, NXNL2, AURKC -> Complex 10471.1
